TTBK2 (tau tubulin kinase 2)
Signalling relations curated in SPIKE. Organism: Homo sapiens.

- Interacts with: TTBK1 (IP) [PMID 17353931]